Organism: Saccharomyces cerevisiae S288C
Source: YeastPathways SGD 22.5

Reactions in order:
1. L-asparagine + H2O => L-aspartate + ammonium (EC 3.5.1.38, 3.5.1.1)
   enzyme: asparaginase II, encoded by ASP3-4 (YLR160C), ASP3-3 (YLR158C), ASP3-1 (YLR155C), ASP3-2 (YLR157C)
   enzyme: asparaginase I, encoded by ASP1 (YDR321W)
2. 2-oxoglutarate + L-aspartate <=> oxaloacetate + L-glutamate (EC 2.6.1.1)
   enzyme: aspartate aminotransferase, gene not recorded
   enzyme: aspartate aminotransferase, encoded by AAT2 (YLR027C); cofactors: pyridoxal 5'-phosphate; Km L-glutamate 20000 µM, oxaloacetate 6 µM, 2-oxoglutarate 160 µM, L-aspartate 110 µM; evidence: experimental, PMID 6811576. Note: Aspartate aminotransferase catalyzes the reversible transfer of an amino group to α-ketoglutarate, forming glutamate and oxaloacetate. This enzyme requires pyridoxal 5'-phosphate as a cofactor, which is covalently bound to the ε amino group of a lysyl residue on the enzyme. The reaction occurrs in two stages. The amino group of aspartate is transferred to the enzyme, aminating it and producing the corresponding keto acid, oxaloacetate. The amino group is then transferred to the accepting keto acid α-ketoglutarate, regenerating the enzyme and forming the amino acid product glutamate. The reaction uses a ping pong bi bi mechanism..  L-glutamate, L-aspartate and L-cysteine sulfinate (3-sulfinoalanine) were good amino donor substrates using α-ketoglutarate as amino acceptor. α-Ketoglutarate and oxaloacetate were good amino acceptor substrates using L-aspartate, or L-glutamate as amino donor (data here are for L-aspartate as donor). Other compounds tested were less efficient, but reporducible donors or acceptors. L-Alanine and L-ornithine did not act as amino donors. Pyruvate did not act as an amino acceptor [PMID 6811576].

Genes (7): ASP3-4, ASP3-3, ASP3-1, ASP3-2, ASP1, AAT2, AAT1

This is the pathway asparagine degradation

Identifier: ASPARAGINE-DEG2-PWY
Synonyms: asparagine degradation 1
Pathway class: L-asparagine Degradation
References: PMID 10640599, 17308034

Summary:
Like many other amino acids, asparagine may be utilized by S. cerevisiae as a sole source of nitrogen. Catabolism of asparagine for nitrogen involves the action of asparaginases, which hydrolyze the amide group in the side chain of asparagine. This converts asparagine to aspartate and releases an assimilable molecule of ammonia. Further nitrogen can be derived from the newly generated aspartate molecule via its reversible conversion to glutamate by aspartate aminotransferases. Glutamate, whose amino group can be hydrolyzed to release ammonia, represents one of the major sources of nitrogen for biosynthetic reactions in S. cerevisiae.

References: [PMID 17308034][PMID 10640599]
